Organism: Homo sapiens
Source: UniProt tissue, tissue

Members (3):
- BNC2, NR5A2, ZNF174

Category: Hep-G2 cells